Organism: Homo sapiens

Regulation collected from pathway and interaction resources:
- KLF6 (Krueppel-like factor 6) induces transcription of [this gene product] [ExTRI, NTNU.Curated; PMID 12824466, 16631529]
- AR (Androgen receptor) regulates transcription of [this gene product] [HTRIdb; PMID 20610535]
- FOXP3 (Forkhead box protein P3) regulates transcription of [this gene product] [HTRIdb; PMID 20554955]

Intercellular roles and location: intracellular

Target: MSRA
Identifier: Q9UJ68
Protein name: Mitochondrial peptide methionine sulfoxide reductase